Violacein biosynthesis: steps and enzymes across species

Class: Pigment biosynthesis. Curated in 1 organisms.

Members:
- Flavin-dependent L-tryptophan oxidase VioA (EC 1.4.3.23), 1 protein: L-tryptophan + O2 = 2-iminio-3-(indol-3-yl)propanoate + H2O2; 7-chloro-L-tryptophan + O2 = 3-(7-chloroindol-3-yl)-2-iminopropanoate + H2O2
- 2-imino-3-(indol-3-yl)propanoate dimerase (EC 1.21.98.-, 1.11.1.6), 1 protein: 2 H2O2 = O2 + 2 H2O; 2 2-iminio-3-(indol-3-yl)propanoate + H2O2 = indole-3-pyruvate imine dimer + 2 H2O
- Violacein synthase (EC 1.14.13.224), 1 protein: protoviolaceinate + NADPH + O2 + H(+) = violaceinate + NADP(+) + H2O; protoviolaceinate + NADH + O2 + H(+) = violaceinate + NAD(+) + H2O; protodeoxyviolaceinate + NADPH + O2 + H(+) = deoxyviolaceinate + NADP(+) + H2O; protodeoxyviolaceinate + NADH + O2 + H(+) = deoxyviolaceinate + NAD(+) + H2O
- Protodeoxyviolaceinate monooxygenase (EC 1.14.13.217), 1 protein: protodeoxyviolaceinate + NADH + O2 + H(+) = protoviolaceinate + NAD(+) + H2O; protodeoxyviolaceinate + NADPH + O2 + H(+) = protoviolaceinate + NADP(+) + H2O
